Compound: 2,2-(2-Chlorophenyl-4'-chlorophenyl)-1,1-dichloroethene
KEGG compound C14133
Also called: 1,1-Dichloro-2-(o-chlorophenyl)-2-(p-chlorophenyl)ethylene; 2,4'-DDE; o,p'-DDE

Properties
* Formula: C14H8Cl4
* Exact mass: 315.9380
* Mol weight: 318.02

Cross-references
* CAS: 3424-82-6
* PubChem: 7846947
* ChEBI: 34211
* NIKKAJI: J80.730C
